MNXR205850: reaction in the MetaNetX namespace

Reaction: acetyl-CoA (MNXM1104266) [side 1] + isoniazid (MNXM4018) [side 2] = N'-acetylisoniazid (MNXM6337) [side 2] + CoA (MNXM727276) [side 1]
Mass and charge balanced. Transport between compartments.

The same reaction in each source database:
- VMH ISNZDAe: Acetyl-CoA [cytosol] + Isoniazid [extracellular] => Coenzyme A [cytosol] + N-Acetylisoniazid [extracellular]
